Representative mechanisms of tsRNAs in malignancies
Deciphering the tRNA-derived small RNAs: origin, development, and future. Bowen Liu, et al. Cell Death Dis. 2022 Jan;13(1):24. PMC8692627, F6

A (a, b) ts-112 and 5’-SHOT-RNAs can promote breast cancer proliferation; c tRFs are able to compete with oncogene transcripts to bind YBX1, suppressing oncogene expression and inhibiting breast cancer progression; d tRF3E inhibits breast cancer progression by binding NCL and disrupting the inhibitory effect of NCL on p53 mRNA; e 5’-tiRNA-Val depresses the Wnt/β-catenin signaling pathway by targeting FZD3 to inhibit breast cancer progression; f tRF-Lys-CTT-010 promotes breast cancer cell proliferation by modulating the glucose metabolic pathway. B Hypoxia-induced 5’tiRNA-His-GTG targets LATS2, dysregulating the Hippo pathway and promoting the progression of colorectal cancer; tRF/miR-1280 inhibits colorectal cancer growth and metastasis by targeting the 3’UTR of the Notch ligand, JAG2 mRNA. Hypoxia-induced tRF-20-M0NK5Y93 inhibits the epithelial mesenchymal transition (EMT)-related molecule Claudin-1, and then suppresses colorectal cancer cell metastasis; Meanwhile, Dicer1-dependent expression of tRF-20-MEJB5Y13 was upregulated in response to hypoxic stimulation, leading to colorectal cancer migration and invasion. C CU1276 inhibits RAP1 to suppress lymphoma proliferation and to regulate DNA damage-induced molecular responses such as DNA replication; Lactate-induced 5’tiRNA binds AGO2 to maintain its stability. Accumulated 5’tiRNA competes with miR-20 to bind the AGO2 protein, resulting in increased expressions of the miR-20 target genes, SFMBT1 and MAP3K7, thereby promoting lymphoma proliferation.

Automatic matches of the figure's words to Homo sapiens gene names (unchecked): RUNX1, JAG2, YBX1, AGO2, LATS2, HIF1A, MAP3K7, SFMBT1, FZD3, NUCLEOLIN, DICER1
Automatic matches of the figure's words to Mus musculus gene names (unchecked): ba, Runx1, Trf, Jag2, Ybx1, Ago2, Lats2, Hif1a, Map3k7, Sfmbt1, Fzd3, Nucleolin, Dicer1
